A drug

## Properties
  Formula: C22H29N4O7S. Na
  Exact mass: 516.1655
  Mol weight: 516.54

## Efficacy
  Antiviral

## Targets
  SARS coronavirus 3C-like proteinase
  CTSL

## Pathways of the targets
  Autophagy - animal (hsa04140)
  Phagocytosis (hsa04145)
  Antigen processing and presentation (hsa04612)
  Viral genome structure (ko03230)
  Virion - Coronavirus (ko03262)
  Coronavirus disease (ko05171)

## Class
  Antiviral
  DG03174  Anti-SARS-CoV-2 agent
  DG03347  COVID 3CL protease inhibitor

Name of this drug: Olgotrelvir sodium (USAN)
KEGG drug D12778

## Classification
  Drug groups > Antiviral > DG03174  Anti-SARS-CoV-2 agent > DG03347  COVID 3CL protease inhibitor > DG03293  Olgotrelvir
  Target-based classification of drugs > Peptidases and inhibitors > Cysteine peptidases > Papain family > CTSL
  Antimicrobials > Antivirals > Polyprotein cleavage inhibitor > SARS-CoV 3C protease inhibitor

## Comment
  Treatment of SARS-CoV-2 infection
  Chemical structure group: DG03293

## Cross-references
  CAS: 2763596-72-9
  PubChem: 497621191
